gfi1aa (ZFIN:ZDB-GENE-050522-534)
GO-CAM causal activity model. Organism: Danio rerio.

Annotated activities:
- gfi1aa acts causally upstream of or within primitive hemopoiesis [mutant phenotype: PMID 22960038]
- gfi1aa acts causally upstream of or within erythrocyte differentiation [mutant phenotype: PMID 22960038]